Compound: k-Strophanthin-beta
KEGG compound C16820

Properties
  Formula: C36H54O14
  Exact mass: 710.3514
  Mol weight: 710.80

Classification
  Glycosides > O-glycosides > Cardiac glycosides

Cross-references
  CAS: 560-53-2
  PubChem: 96023344
  ChEBI: 80753
  NIKKAJI: J14.228J
